Organism: Mus musculus

Ligands in cell-cell communication lists:
- Tnfsf8 (Tumor necrosis factor ligand superfamily member 8): listed by Baccin 2020, Cain 2020, CellChatDB v2, CellTalkDB, ConnectomeDB2025, LIANA mouse consensus, NicheNet v1, OmniPath ligrecextra, Skelly 2018, Yuzwa 2016; CD30 signalling; secreted signaling; KEGG: mmu04060; inferred from the human pair; stimulation; Cytokine; membrane ligand; curators' verdict: not expressed; PMID 8391931, 11754357, 11239407, 10768840
- Tnfsf12 (Tumor necrosis factor ligand superfamily member 12): listed by LIANA mouse consensus, OmniPath ligrecextra; PMID 32196115
- Q8BXS2: listed by OmniPath ligrecextra; PMID 32196115

Receptor: Tnfrsf8
Protein name: Tumor necrosis factor receptor superfamily member 8